NUP85 (SGD:S000003803)
Organism: Saccharomyces cerevisiae S288C
Type: Gene Ontology causal activity model

Annotated activities:
- NUP85 acts in protein import into nucleus [PMID 12730220]
- NUP85 acts in positive regulation of DNA-templated transcription [PMID 15817685]
- NUP85 acts in nuclear pore localization [PMID 8816998]
- NUP85 acts in mRNA export from nucleus [PMID 8565072]
- NUP85 acts in ribosomal large subunit export from nucleus [PMID 11071906]
- NUP85 has structural constituent of nuclear pore [PMID 22331846]
Other statements:
- NUP85 (part of nuclear pore outer ring) [PMID 18046406]
- NUP85 (part of nuclear pore) [PMID 10684247]